MNXR186333: reaction in the MetaNetX namespace

Reaction: (-)-8-Demethylmaritidine + Reduced flavin + O2 = Flavin + Vittatine + 2 H2O
Not balanced or not checked.
Compounds:
- (-)-8-Demethylmaritidine (MNXM149243; chebi:31027), C16H19NO3, charge 0, SMILES COC1=CC2=C(C=C1O)CN1CC[C@@]23C=C[C@@H](O)C[C@H]13
- Reduced flavin (MNXM728242; seedM:cpd21035), C12H11N4O2*, charge 0, SMILES [*]N1C2=CC(C)=C(C)C=C2NC2C(=O)NC(=O)N=C21
- O2 (MNXM735438; chebi:15379), O2, charge 0, SMILES O=O
- Flavin (MNXM729101; seedM:cpd11630), C12H9N4O2*, charge 0, SMILES [*]N1C2=CC(C)=C(C)C=C2N=C2C(=O)NC(=O)N=C21
- Vittatine (MNXM89014; keggC:C12193), C16H17NO3, charge 0, SMILES O[C@@H]1C=C[C@]23CCN(CC4=C2C=C2OCOC2=C4)[C@H]3C1
- H2O (WATER; mnx:WATER), H2O, charge 0, SMILES [H]O[H]

The same reaction in each source database:
- ModelSEED rxn45496: O2 + (-)-8-Demethylmaritidine + Reduced flavin = 2 H2O + H+ + Vittatine + Flavin
